Reaction: H2O + Ertapenem <-> Substituted beta-amino acid (SABIO-RK)

Pseudomonas putida: beta-lactamase (EC 3.5.2.6), blaVIM-6 (Q8GCU7). Source: Characterisation of the metallo-beta-lactamase VIM-6 and its genetic support (PMID 18757180).
  - Ertapenem + H2O => Substituted beta-amino acid
  values for wildtype VIM-6, 30.0 °C: kcat/Km(Ertapenem) 3.9e+04 M^-1 s^-1